H2S biosynthesis, functions, and metabolism
Hydrogen Sulfide Signaling Axis as a Target for Prostate Cancer Therapeutics. Mingzhe Liu, et al. Prostate Cancer. 2016;2016:8108549. PMC4785274, F1

H2S biosynthesis, functions, and metabolism. So let us first look at how H2S is endogenously produced. In mammalian cells, H2S can be endogenously produced through the transsulfuration pathway. With cysteine as the main substrate, CBS or CSE, which we called cystathionine gamma-lyase or cystathionine beta-synthase, can catalyze cysteine into H2S and other products. The expression of CBS and CSE is tissue-specific, CBS is mostly expressed in brain, and CSE is in the cardiovascular system and other big tissues, such as liver and kidney. The half-life of H2S inside the cells is very fast; it is estimated in several seconds and can be quickly oxidized, scavenged, or broken down by different ways. Now it has been widely recognized that H2S plays very important physiological role in the whole body and also cells; for example, it can relax blood vessel and acts as an endothelial deprived hyperpolarizing factor, can enhance long term potentiation and help memory, and can control energy generation and regulate metabolism, inflammation; more importantly, H2S is required for cell fate decision; that is the topic we are going to talk about in the following.

Automatic matches of the figure's words to Homo sapiens gene names (unchecked): CBS, CAT, MPST
Automatic matches of the figure's words to Mus musculus gene names (unchecked): hs, oh, Cbs, Cat, Mpst
